[N-acetylglucosamine-N-acetylmuramoyl-L-alanyl-D-glutamyl-L-lysyl-(Gly5)-D-alanyl-D-alanine]2 diphospho-undecaprenyl (cpd23316) in ModelSEED biochemistry

formula C153H250N28O53P2, charge -2, mass 3390.0; SMILES CC(=O)N[C@H]1[C@H](O[C@H]2[C@H](O[C@H](C)C(=O)N[C@@H](C)C(=O)N[C@H](CCC(=O)N[C@@H](CCCCNC(=O)CNC(=O)CNC(=O)CNC(=O)CNC(=O)C[NH3+])C(=O)N[C@H](C)C(=O)N[C@H](C)C(=O)[O-])C(N)=O)[C@@H](NC(C)=O)[C@@H](OP(=O)([O-])OP(=O)([O-])OC/C=C(/C)CC/C=C(/C)CC/C=C(/C)CC/C=C(/C)CC/C=C(/C)CC/C=C(/C)CC/C=C(/C)CC/C=C(/C)CC/C=C(\C)CC/C=C(\C)CCC=C(C)C)O[C@@H]2CO)O[C@H](CO)[C@@H](O[C@@H]2O[C@H](CO)[C@@H](O[C@@H]3O[C@H](CO)[C@@H](O)[C@H](O)[C@H]3NC(C)=O)[C@H](O[C@H](C)C(=O)N[C@@H](C)C(=O)N[C@H](CCC(=O)N[C@@H](CCCCNC(=O)CNC(=O)CNC(=O)CNC(=O)CNC(=O)C[NH3+])C(=O)N[C@H](C)C(=O)N[C@H](C)C(=O)[O-])C(N)=O)[C@H]2NC(C)=O)[C@@H]1O; InChIKey YDLQGHNIONNLSM-GXEJEKFUSA-L

Synonyms: a nascent peptidoglycan dimer (S. aureus); a peptidoglycan dimer (S. aureus)

MetaCyc CPD-12259

Formed in:
- 2 GlcNAc-(1->4)-MurNAc(oyl-L-Ala-gamma-D-Glu-L-Lys-(Gly)5-D-Ala-D-Ala)-diphosphoundecaprenol <=> H+ + Bactoprenyl diphosphate + [N-acetylglucosamine-N-acetylmuramoyl-L-alanyl-D-glutamyl-L-lysyl-(Gly5)-D-alanyl-D-alanine]2 diphospho-undecaprenyl (rxn21612, EC 2.4.1.129)
Consumed in:
- 3 H2O + 2 [N-acetylglucosamine-N-acetylmuramoyl-L-alanyl-D-glutamyl-L-lysyl-(Gly5)-D-alanyl-D-alanine]2 diphospho-undecaprenyl <=> 4 D-Alanine + Bactoprenyl diphosphate + N-acetylglucosamine--N-acetylmuramoyl-(tetrapeptide) diphospho-undecaprenol dimer with D,D cross-link (S. aureus) (rxn21365, EC 3.4.16.4)
- 2 [N-acetylglucosamine-N-acetylmuramoyl-L-alanyl-D-glutamyl-L-lysyl-(Gly5)-D-alanyl-D-alanine]2 diphospho-undecaprenyl <=> D-Alanine + N-acetylglucosamine--N-acetylmuramoyl-(tetrapeptide) diphospho-undecaprenol dimer with D,D cross-link (S. aureus) (rxn44448)